Organism: Homo sapiens
Source: OmniPath, functional category of intercellular communication

Members (770):
1. ABCA1, ABCA10, ABCA12, ABCA13, ABCA2, ABCA3, ABCA4, ABCA5, ABCA6, ABCA7, ABCA8, ABCA9, ABCB1, ABCB11, ABCB4, ABCB5, ABCB9, ABCC1, ABCC10, ABCC11, ABCC12, ABCC2, ABCC3, ABCC4, ABCC5, ABCC6, ABCC8, ABCC9, ABCG1, ABCG2, ABCG4, ABCG5, ABCG8, ALG10, ANK2, ANK3, ANO1, ANO2, ANO6, ANO7, ANO9, ANXA9, AOC1, AQP1, AQP10, AQP11, AQP12A, AQP12B, AQP2, AQP3
2. AQP4, AQP5, AQP6, AQP7, AQP8, AQP9, ARRB1, ARRB2, ASIC1, ASIC2, ASIC3, ASIC4, ASIC5, ATP12A, ATP13A1, ATP13A2, ATP13A3, ATP13A5, ATP1A1, ATP1A2, ATP1A3, ATP1A4, ATP1B1, ATP1B2, ATP1B3, ATP1B4, ATP2B2, ATP2B3, ATP2B4, ATP4A, ATP4B, BEST1, BEST2, BEST3, BEST4, CABP1, CACHD1, CACNA1A, CACNA1B, CACNA1C, CACNA1D, CACNA1E, CACNA1F, CACNA1G, CACNA1H, CACNA1I, CACNA1S, CACNA2D1, CACNA2D2, CACNA2D3
3. CACNA2D4, CACNB1, CACNB2, CACNB4, CACNG1, CACNG2, CACNG3, CACNG4, CACNG5, CACNG6, CACNG7, CACNG8, CALHM1, CALHM2, CALHM3, CALHM4, CALHM5, CALHM6, CAMK2D, CASK, CATSPER1, CATSPER2, CATSPER3, CATSPER4, CFTR, CHRFAM7A, CHRNA1, CHRNA10, CHRNA2, CHRNA3, CHRNA4, CHRNA5, CHRNA6, CHRNA7, CHRNA9, CHRNB1, CHRNB2, CHRNB3, CHRNB4, CHRND, CHRNE, CHRNG, CLCA4, CLCN1, CLCN2, CLCN4, CLCN5, CLCN6, CLCNKA, CLCNKB
4. CLDN10, CLDN17, CLDN4, CLIC1, CLIC2, CLIC5, CNGA1, CNGA2, CNGA3, CNGA4, CNGB1, CNGB3, CRISP2, CRISP3, DCD, DLG2, DLGAP2, DLGAP3, DLGAP4, DPP10, DPP6, ENKUR, ESRRB, FXYD1, FXYD4, FXYD5, FXYD6, FXYD6P3, FXYD7, GABBR2, GABRA1, GABRA2, GABRA3, GABRA4, GABRA5, GABRA6, GABRB1, GABRB2, GABRB3, GABRD, GABRE, GABRG1, GABRG2, GABRG3, GABRP, GABRQ, GABRR1, GABRR2, GABRR3, GJC1
5. GLRA1, GLRA2, GLRA3, GLRB, GRIA1, GRIA2, GRIA3, GRIA4, GRID1, GRID2, GRIK1, GRIK2, GRIK3, GRIK4, GRIK5, GRIN1, GRIN2A, GRIN2B, GRIN2C, GRIN2D, GRIN3A, GRIN3B, HCN1, HCN2, HCN3, HCN4, HTR3A, HTR3B, HTR3C, HTR3D, HTR3E, HVCN1, IL16, IPPK, ITPR1, ITPR2, JPH2, KBTBD13, KCNA1, KCNA10, KCNA2, KCNA3, KCNA4, KCNA5, KCNA6, KCNA7, KCNAB1, KCNB1, KCNB2, KCNC1
6. KCNC2, KCNC3, KCNC4, KCND1, KCND2, KCND3, KCNE1, KCNE2, KCNE3, KCNE4, KCNE5, KCNF1, KCNG1, KCNG2, KCNG3, KCNG4, KCNH1, KCNH2, KCNH3, KCNH4, KCNH5, KCNH6, KCNH7, KCNH8, KCNIP1, KCNIP2, KCNIP4, KCNJ1, KCNJ10, KCNJ11, KCNJ12, KCNJ13, KCNJ14, KCNJ15, KCNJ16, KCNJ18, KCNJ2, KCNJ3, KCNJ4, KCNJ5, KCNJ6, KCNJ8, KCNJ9, KCNK1, KCNK10, KCNK12, KCNK13, KCNK15, KCNK16, KCNK17
7. KCNK18, KCNK2, KCNK3, KCNK4, KCNK5, KCNK6, KCNK7, KCNK9, KCNMA1, KCNMB1, KCNMB2, KCNMB3, KCNMB4, KCNN1, KCNN2, KCNN3, KCNN4, KCNQ1, KCNQ2, KCNQ3, KCNQ4, KCNQ5, KCNS1, KCNS2, KCNS3, KCNT1, KCNT2, KCNU1, KCNV1, KCNV2, KCTD3, LRRC26, LRRC38, LRRC52, LRRC55, LRRC8A, LRRC8B, LRRC8C, LRRC8D, LRRC8E, MCOLN1, MCOLN2, MCOLN3, MFSD14A, MFSD8, MFSD9, MIP, MLC1, MMD, MS4A1
8. NALCN, NHERF2, NIPA1, NIPA2, NIPAL1, NIPAL2, NIPAL3, NIPAL4, NKAIN1, NKAIN2, NKAIN3, NKAIN4, NNAT, NOX1, OPN4, ORAI1, ORAI2, ORAI3, OTOP1, OTOP2, OTOP3, P2RX1, P2RX2, P2RX3, P2RX4, P2RX5, P2RX6, P2RX7, P2RY2, P2RY6, PACS2, PANX1, PANX2, PANX3, PIEZO2, PKD1, PKD1L1, PKD1L2, PKD1L3, PKD2, PKD2L1, PKD2L2, PKDREJ, PLLP, PLP2, PPP1R9B, PPP5C, PRKCE, RALBP1, RHAG
9. RHCE, RHCG, RYR3, SCN10A, SCN11A, SCN1A, SCN1B, SCN2A, SCN2B, SCN3A, SCN3B, SCN4A, SCN4B, SCN5A, SCN7A, SCN8A, SCN9A, SCNN1A, SCNN1B, SCNN1D, SCNN1G, SERINC1, SERINC2, SERINC3, SERINC4, SERINC5, SIGMAR1, SLC10A1, SLC10A2, SLC10A3, SLC10A4, SLC10A5, SLC10A6, SLC10A7, SLC11A1, SLC11A2, SLC12A1, SLC12A2, SLC12A3, SLC12A4, SLC12A5, SLC12A6, SLC12A7, SLC12A8, SLC12A9, SLC13A1, SLC13A2, SLC13A3, SLC13A4, SLC13A5
10. SLC14A1, SLC14A2, SLC15A1, SLC15A2, SLC15A3, SLC15A4, SLC16A1, SLC16A10, SLC16A11, SLC16A12, SLC16A13, SLC16A3, SLC16A4, SLC16A5, SLC16A6, SLC16A7, SLC16A8, SLC16A9, SLC17A1, SLC17A4, SLC17A5, SLC17A6, SLC17A7, SLC17A8, SLC17A9, SLC18A1, SLC18A2, SLC18A3, SLC18B1, SLC19A1, SLC19A2, SLC19A3, SLC1A1, SLC1A2, SLC1A3, SLC1A4, SLC1A5, SLC1A6, SLC1A7, SLC20A1, SLC20A2, SLC22A1, SLC22A10, SLC22A11, SLC22A12, SLC22A13, SLC22A14, SLC22A15, SLC22A16, SLC22A17
11. SLC22A2, SLC22A20P, SLC22A23, SLC22A24, SLC22A25, SLC22A3, SLC22A31, SLC22A4, SLC22A5, SLC22A6, SLC22A7, SLC22A8, SLC22A9, SLC23A1, SLC23A2, SLC23A3, SLC24A1, SLC24A2, SLC24A3, SLC24A4, SLC24A5, SLC26A1, SLC26A10P, SLC26A11, SLC26A2, SLC26A3, SLC26A4, SLC26A5, SLC26A6, SLC26A8, SLC26A9, SLC27A1, SLC27A2, SLC27A5, SLC27A6, SLC28A1, SLC28A2, SLC28A3, SLC29A1, SLC29A2, SLC29A3, SLC29A4, SLC2A1, SLC2A10, SLC2A11, SLC2A12, SLC2A13, SLC2A14, SLC2A2, SLC2A3
12. SLC2A4, SLC2A5, SLC2A6, SLC2A7, SLC2A8, SLC2A9, SLC30A1, SLC30A8, SLC31A1, SLC32A1, SLC33A1, SLC34A1, SLC34A2, SLC34A3, SLC35A5, SLC35F4, SLC35G2, SLC35G3, SLC35G4, SLC35G5, SLC35G6, SLC36A1, SLC36A2, SLC36A3, SLC36A4, SLC37A1, SLC37A2, SLC37A3, SLC37A4, SLC38A1, SLC38A10, SLC38A11, SLC38A2, SLC38A3, SLC38A4, SLC38A5, SLC38A6, SLC38A7, SLC38A8, SLC38A9, SLC39A1, SLC39A10, SLC39A11, SLC39A12, SLC39A2, SLC39A3, SLC39A4, SLC39A5, SLC39A6, SLC39A8
13. SLC39A9, SLC3A1, SLC3A2, SLC40A1, SLC41A1, SLC41A2, SLC41A3, SLC43A1, SLC43A2, SLC43A3, SLC44A1, SLC44A2, SLC44A3, SLC44A4, SLC44A5, SLC45A1, SLC45A2, SLC45A3, SLC45A4, SLC46A1, SLC46A2, SLC46A3, SLC4A1, SLC4A10, SLC4A2, SLC4A3, SLC4A4, SLC4A5, SLC4A7, SLC4A8, SLC4A9, SLC5A1, SLC5A10, SLC5A11, SLC5A12, SLC5A2, SLC5A3, SLC5A4, SLC5A5, SLC5A6, SLC5A7, SLC5A8, SLC5A9, SLC67A1, SLC6A1, SLC6A11, SLC6A12, SLC6A13, SLC6A14, SLC6A15
14. SLC6A16, SLC6A17, SLC6A18, SLC6A19, SLC6A2, SLC6A20, SLC6A3, SLC6A4, SLC6A5, SLC6A6, SLC6A7, SLC6A8, SLC6A9, SLC7A1, SLC7A10, SLC7A11, SLC7A13, SLC7A14, SLC7A2, SLC7A3, SLC7A4, SLC7A5, SLC7A5P2, SLC7A6, SLC7A7, SLC7A8, SLC7A9, SLC8A1, SLC8A2, SLC8A3, SLC8B1, SLC9A1, SLC9A2, SLC9A3, SLC9A4, SLC9A5, SLC9A6, SLC9A7, SLC9C1, SLC9C2, SLCO1A2, SLCO1B1, SLCO1B3, SLCO1B7, SLCO1C1, SLCO2A1, SLCO2B1, SLCO3A1, SLCO4A1, SLCO4C1
15. SLCO5A1, SLCO6A1, SPNS2, SPNS3, STAC, STEAP4, STOM, STOML1, STOML3, SV2A, SV2B, SV2C, SVOPL, TM9SF2, TMC1, TMC2, TMC3, TMC4, TMC5, TMC6, TMC7, TMC8, TMEM104, TMEM120A, TMEM120B, TMEM150C, TMEM235, TMEM30A, TMEM30B, TMEM37, TMEM63A, TMEM63B, TMEM63C, TPCN1, TPCN2, TRPA1, TRPC1, TRPC3, TRPC4, TRPC5, TRPC6, TRPC7, TRPM1, TRPM2, TRPM3, TRPM4, TRPM5, TRPM6, TRPM7, TRPM8
16. TRPV1, TRPV2, TRPV3, TRPV4, TRPV5, TRPV6, TTYH1, TTYH2, TTYH3, UCP1, WNK4, XK, XKR3, XKR4, XKR5, XKR6, XKR7, XKR8, XKR9, ZACN

Category: transporter